Pathway figure: Nuclear-directed human pancreatic ribonuclease (PE5) targets the metabolic phenotype of cancer cells
Paper: A nuclear-directed human pancreatic ribonuclease (PE5) targets the metabolic phenotype of cancer cells. Anna Vert, et al. Oncotarget. 2016 Apr 5;7(14):18309-18324. PMC4951290, Figure 1
Text mining of the figure suggests these Homo sapiens genes: LPL, G6PD, PGM1, PHGDH, SPTLC3, PGAM1, ENO1, FASN, LDHA, MDH1, ME1, HMGCR, ME3, DHCR24, TM7SF2, MSMO1, PCK2, HADHA, PCCB, MDH2, GPT, IDH2

Caption: Green, name of the enzymes down-regulated by PE5; blue, metabolites that are the main source of energy for cancer cells depending on their status; blue arrows, catabolic pathways; blue dashed arrows, potential gluconeogenesis not still proved in cancer cells (see text for more details); red arrows, biosynthetic pathways critical for cancer cell grow and division; PPP, pentose phosphate pathway; TCA, tricarboxylic acid; G6P, glucose-6-phosphate; OAA, oxaloacetate; PEP, phosphoenolpyruvate; 2PG, 2-phosphoglycerate; 3PG, 3-phosphoglycerate; HMG-CoA, 3-hydroxy-3-methylglutaryl-coenzyme A; R5P, ribose-5-phosphate. Enzymes: ACACA, acetyl-CoA carboxylase alpha; ACAT, acetyl-CoA acetyltransferase; ACL, ATP citrate lyase; ASAH1, N-acylsphingosine amidohydrolase (acid ceramidase) 1; DHCR24, 24-dehydrocholesterol reductase; ENO1, enolase 1, (alpha); FASN, fatty acid synthase; GPT, alanine aminotransferase; G6PD, glucose-6-phosphate dehydrogenase; HADHA, hydroxyacyl-CoA dehydrogenase/3-ketoacyl-CoA thiolase/enoyl-CoA hydratase (trifunctional protein), alpha subunit; HMGCR, HMG-CoA reductase; HMGCS, HMG-CoA synthase; IDH2, isocitrate dehydrogenase 2 (NADP+), mitochondrial; LDHA, lactate dehydrogenase A; LPL, lipoprotein lipase; MDH1, malate dehydrogenase 1, NAD (soluble); MDH2, malate dehydrogenase 2, NAD (mitochondrial); ME1, malic enzyme 1, NADP+-dependent, cytosolic; ME3, malic enzyme 3, NADP+-dependent, mitochondrial; MSMO1, methylsterol monooxygenase 1; PC, pyruvate carboxylase; PCCB, propionyl CoA carboxylase, beta polypeptide; PCK2, phophoenolpyruvate carboxykinase 2 (mitochondrial); PDH, pyruvate dehydrogenase complex; PGAM1, phosphoglycerate mutase 1 (brain); PGM1, phosphoglucomutase 1, PHGDH, phosphoglycerate dehydrogenase; PK, pyruvate kinase; PSAT1, phosphoserine aminotransferase 1; SPTLC3, serine palmitoyltransferase, long chain base subunit 3; TM7SF2, transmembrane 7 superfamily member 2.
